Effect of estrogen on endothelium-dependent pathways of vascular relaxation
Research into Specific Modulators of Vascular Sex Hormone Receptors in the Management of Postmenopausal Cardiovascular Disease. Graciliano R. A. do Nascimento, et al. Curr Hypertens Rev. ;5(4):283-306. PMC2915874, F4

Effect of estrogen on endothelium-dependent pathways of vascular relaxation. E2 causes upregulation of COX-1 expression and PGI2synthesis in endothelial cells and also increases endothelium derived hyperpolarizing factor (EDHF) production. Estrogen binds to endothelial surface membrane ER and activates phospholipase C (PLC), leading to the generation of inositol 1,4,5- triphosphate (IP3) and DAG. IP3 stimulates the release of stored Ca2+ from the endoplasmic reticulum, followed by influx of extracellular Ca2+. Ca2+ forms a complex with calmodulin (CAM), which causes initial activation of eNOS, its dissociation from caveolin-1, and its translocation to intracellular sites. Estrogen also activates phosphatidylinositol 3-kinase (PI3K), leading to transformation of phosphatidylinositol-4,5-bisphosphate (PIP2) into phosphatidylinositol 3,4,5-trisphosphate (PIP3), which activates Akt. ER-mediated activation of Akt or MAPK pathway causes phosphorylation of cytosolic eNOS and its second translocation back to the cell membrane where it undergoes myristoylation and palmitoylation to become fully activated. Fully activated eNOS promotes the transformation of L-arginine to L-citrulline and the production of NO, which diffuses through the endothelial cell and causes VSM relaxation.

Text mining of the figure suggests these Homo sapiens genes: GC, SRC, MT-CO1
